panaxytriol
organism not stated, Comparative Toxicogenomics Database, MeSH C057682

Interactions in context:
- panaxytriol inhibits the reaction [BDNF protein binds to NTRK2 protein] (PMID 28966252)
